1,4-dihydroxy-2-naphthoate biosynthesis in Yersinia pestis (strain Pestoides F)

Class: Quinol/quinone metabolism

Sub-pathway: 1,4-dihydroxy-2-naphthoate from chorismate
Step 2 of 7: 2-succinyl-5-enolpyruvyl-6-hydroxy-3-cyclohexene-1-carboxylate synthase, gene menD (YPDSF_1937), UniProt A4TM08, EC 2.2.1.9
  isochorismate + 2-oxoglutarate + H(+) = 5-enolpyruvoyl-6-hydroxy-2-succinyl-cyclohex-3-ene-1-carboxylate + CO2 [RHEA:25593]
  Cofactors: Mg(2+), Mn(2+), thiamine diphosphate
  Evidence for the pathway: by sequence model
Step 3 of 7: 2-succinyl-6-hydroxy-2,4-cyclohexadiene-1-carboxylate synthase, gene menH (YPDSF_1936), UniProt A4TM07, EC 4.2.99.20
  5-enolpyruvoyl-6-hydroxy-2-succinyl-cyclohex-3-ene-1-carboxylate = (1R,6R)-6-hydroxy-2-succinyl-cyclohexa-2,4-diene-1-carboxylate + pyruvate [RHEA:25597]
  Evidence for the pathway: by sequence model
Step 4 of 7: o-succinylbenzoate synthase, gene menC (YPDSF_1934), UniProt A4TM05, EC 4.2.1.113
  (1R,6R)-6-hydroxy-2-succinyl-cyclohexa-2,4-diene-1-carboxylate = 2-succinylbenzoate + H2O [RHEA:10196]
  Cofactors: a divalent metal cation
  Evidence for the pathway: by sequence model
